Ndufs4 PMID:28916769
GO-CAM causal activity model. Organism: Mus musculus.
Gene products: Ndufs4

Activities:
1. activity of Ndufs4 [mutant phenotype: PMID 28916769]
   is causally upstream of or within brain development [mutant phenotype: PMID 28916769]